Pathway figure: Signaling pathways involved in LPS induced TNFalpha production in human adipocytes
Paper: Signaling pathways involved in LPS induced TNFalpha production in human adipocytes. Laurence Hoareau, et al. J Inflamm (Lond). 2010;7:1-1. PMC2819999, Figure 7
Automatic matches of the figure's words to Homo sapiens gene names (unchecked): MAPK12, PRKCE, PIK3CA, PIK3R4, MAPK13, MAPK10, PIK3CB, PIK3R5, PRKCD, CD14, MAPK14, PIK3CD, PRKCG, NFKB1, PIK3R6, MAPK9, PIK3R3, PRKD3, NFKB2, RELB, MAPK11, PIK3CG, PRKCA, RELA, REL, PRKCI, IRF6, PRKCB, MAPK8, MAPK1, MAPK3, TLR4, PRKCH, PRKCQ, PRKCZ, TNF

Caption: Signaling pathways involved in LPS induced TNFalpha production in human adipocytes. LPS, with LBP and CD14 (coming from medium) bind to TLR4 on mature human adipose cells. Binding activates two main pathways in the cells. One pathway leads to the activation of NFkappaB (through TRAF6 and IKK). The other pathway passes through phosphorylated p38 MAP Kinase. Both pathways enable the activation of TNFalpha transcription, followed by cleavage of the protein via a membrane metalloprotease, ADAM17 or TACE, leading to the release of the soluble form of TNFalpha. The PI3K represents a third pathway, which activates NFkappaB and p38 MAPK. Another kinase, maybe the PI4K, plays an inhibitory role in the LPS activation of these 2 pathways. As far as the PKC is concerned, it probably activates IKK, or the p38 MAPKs, or both pathways. However, activation is only visible once the PI4K is inactive. It is therefore possible that PI4K constitutively inhibits PKC.
